ModelSEED biochemistry: compounds

GDP-4-dehydro-beta-L-galactose (cpd46208): formula C16H21N5O16P2, charge -2, mass 601.313; SMILES Nc1nc2c(ncn2[C@@H]2O[C@H](COP(=O)([O-])OP(=O)([O-])O[C@H]3O[C@@H](CO)C(=O)[C@@H](O)[C@@H]3O)[C@@H](O)[C@H]2O)c(=O)[nH]1; InChIKey QZZKIVADHWVJFF-ZQXLIXSRSA-L; MetaCyc CPD-23309
tilimycin (cpd46211): formula C12H14N2O3, charge 0, mass 234.254; SMILES O=C1c2cccc(O)c2NC(O)[C@@H]2CCCN12; InChIKey QEILHZZUMSPTRX-YMNIQAILSA-N; synonyms (11aS)-9,11-dihydroxy-1,2,3,10,11,11a-hexahydro-5H-pyrrolo[2,1-c][1,4]benzodiazepin-5-one; MetaCyc CPD-25728
P. gingivalis Kdo2-lipid A (3-deacylated, 4'-dephosphorylated) (cpd46214): formula C93H167N2O33P, charge -4, mass 1872.31; SMILES CCCCCCCCCCCCCCCC(=O)O[C@H](CCCCCCCCCCCC(C)C)CC(=O)N[C@H]1[C@H](OC[C@H]2O[C@H](OP(=O)([O-])[O-])[C@H](NC(=O)C[C@H](O)CCCCCCCCCCCC(C)C)[C@@H](O)[C@@H]2O)O[C@H](CO[C@]2(C(=O)[O-])C[C@@H](O[C@]3(C(=O)[O-])C[C@@H](O)[C@@H](O)[C@@H]([C@H](O)CO)O3)[C@@H](O)[C@@H]([C@H](O)CO)O2)[C@@H](O)[C@@H]1OC(=O)C[C@H](O)CCCCCCCCCC(C)C; InChIKey KGKBCUQPGWRFLF-SIETYASQSA-J; synonyms P. gingivalis Kdo2-lipid A (3-deacylated, 1-phosphorylated); P. gingivalis Kdo2-lipid A (tetra-acylated, 1435 form); MetaCyc CPD-24241; reaction: H2O + P. gingivalis Kdo2-lipid A (penta-acylated, 4'-dephosphorylated) => H+ + P. gingivalis Kdo2-lipid A (3-deacylated, 4'-dephosphorylated) + (3R)-3-hydroxyhexadecanoate (rxn57163)
P. gingivalis Kdo2-lipid A (3,3'-bisdeacylated, 4'-dephosphorylated) (cpd46216): formula C78H139N2O31P, charge -4, mass 1631.925; SMILES CCCCCCCCCCCCCCCC(=O)O[C@H](CCCCCCCCCCCC(C)C)CC(=O)N[C@H]1[C@H](OC[C@H]2O[C@H](OP(=O)([O-])[O-])[C@H](NC(=O)C[C@H](O)CCCCCCCCCCCC(C)C)[C@@H](O)[C@@H]2O)O[C@H](CO[C@]2(C(=O)[O-])C[C@@H](O[C@]3(C(=O)[O-])C[C@@H](O)[C@@H](O)[C@@H]([C@H](O)CO)O3)[C@@H](O)[C@@H]([C@H](O)CO)O2)[C@@H](O)[C@@H]1O; InChIKey XGTSVSLSMKUYOZ-CGMHFIPRSA-J; synonyms P. gingivalis Kdo2-lipid A (3,3'-bisdeacylated, 1-phosphorylated); P. gingivalis Kdo2-lipid A (tri-acylated, 1195 form); MetaCyc CPD-24268
alpha-Kdo-(2->4)-alpha-Kdo-(2->6)-lipid A form B (P. putida) (cpd46217): formula C86H150N2O38P2, charge -6, mass 1882.069; SMILES CCCCCCCCCCCC(=O)O[C@H](CCCCCCCCC)CC(=O)N[C@H]1[C@H](OC[C@H]2O[C@H](OP(=O)([O-])[O-])[C@H](NC(=O)C[C@@H](CCCCCCCCC)OC(=O)[C@@H](O)CCCCCCCCCC)[C@@H](O)[C@@H]2O)O[C@H](CO[C@]2(C(=O)[O-])C[C@@H](O[C@]3(C(=O)[O-])C[C@@H](O)[C@@H](O)[C@@H]([C@H](O)CO)O3)[C@@H](O)[C@@H]([C@H](O)CO)O2)[C@@H](OP(=O)([O-])[O-])[C@@H]1OC(=O)C[C@H](O)CCCCCCC; InChIKey PMXJDTKGEIPVDP-SMEBDYDZSA-H; MetaCyc CPD-22414; reaction: H2O + alpha-Kdo-(2->4)-alpha-Kdo-(2->6)-lipid A form A (P. putida) => H+ + (3R)-3-hydroxydecanoic acid + alpha-Kdo-(2->4)-alpha-Kdo-(2->6)-lipid A form B (P. putida) (rxn59611)
diglycine-modified Kdo-lipid A (Vibrio cholerae serogroup O1 El Tor) (cpd46218): formula C102H183N4O38P3, charge -6, mass 2166.493; SMILES CCCCCCCCCCCCCC(=O)O[C@H](CCCCCCCCCCC)CC(=O)N[C@H]1[C@H](OC[C@H]2O[C@H](OP(=O)([O-])[O-])[C@H](NC(=O)C[C@H](O)CCCCCCCCCCC)[C@@H](OC(=O)C[C@H](O)CCCCCCCCC)[C@@H]2O)O[C@H](CO[C@]2(C(=O)[O-])C[C@@H](OP(=O)([O-])[O-])[C@@H](O)[C@@H]([C@H](O)CO)O2)[C@@H](OP(=O)([O-])[O-])[C@@H]1OC(=O)C[C@@H](CCCCCCCCC)OC(=O)C[C@@H](CCCCCCCCC)OC(=O)CNC(=O)C[NH3+]; InChIKey UMWQOLCMVBCATC-MKBDBFLPSA-H; MetaCyc CPD2G6Z-11; reaction: glycine-modified Kdo-lipid A (Vibrio cholerae serogroup O1 El Tor) + a glycyl-[AlmF glycyl-carrier protein] <=> H+ + diglycine-modified Kdo-lipid A (Vibrio cholerae serogroup O1 El Tor) + an [AlmF glycyl-carrier protein] (rxn57024)
P. gingivalis uncapped core II-lipid A (penta-acylated) (cpd46225): formula C152H277N5O75P4, charge -4, mass 3498.744; SMILES CCCCCCCCCCCCCCCC(=O)O[C@H](CCCCCCCCCCCC(C)C)CC(=O)N[C@H]1[C@H](OC[C@H]2O[C@H](OP(=O)([O-])[O-])[C@H](NC(=O)C[C@H](O)CCCCCCCCCCCC(C)C)[C@@H](OC(=O)C[C@H](O)CCCCCCCCCCCCC)[C@@H]2O)O[C@H](CO[C@]2(C(=O)[O-])C[C@@H](O[C@]3(C(=O)[O-])C[C@@H](O)[C@@H](O)[C@@H]([C@H](O)CO)O3)[C@@H](OP(=O)([O-])OC[C@H](CO[C@H]3O[C@H](CO)[C@@H](O)[C@@H](O)[C@H]3[NH3+])O[C@H]3O[C@H](CO)[C@@H](O)[C@H](O[C@H]4O[C@H](CO)[C@@H](O)[C@H](O[C@H]5O[C@H](COP(=O)([O-])OCC[NH3+])[C@@H](O)[C@H](O[C@H]6O[C@H](COP(=O)([O-])OCC[NH3+])[C@@H](O)[C@H](O[C@H]7O[C@H](CO)[C@@H](O)[C@H](O)[C@@H]7O)[C@@H]6O)[C@@H]5O)[C@@H]4O)[C@@H]3O)[C@@H]([C@H](O)CO)O2)[C@@H](O)[C@@H]1OC(=O)C[C@H](O)CCCCCCCCCC(C)C; InChIKey IAMYGRKIAFNHTD-ODWDSWNVSA-J; MetaCyc CPD-24247
de(cyclohexane-1-carbonyl-D-alanyl)-thiazinotrienomycin E (cpd46227): formula C28H36N2O5S, charge 0, mass 512.663; SMILES CO[C@H]1/C=C/C=C/C=C/C[C@H](O)[C@H](C)[C@@H](O)/C(C)=C\CCc2cc(cc3c2SCC(=O)N3)NC(=O)C1; InChIKey XSKOFAVSVYPXRB-KUFBRKRESA-N; MetaCyc CPD-22116; reaction: de(cyclohexane-1-carbonyl-D-alanyl)-thiazinotrienomycin E + a D-alanyl-[D-alanyl carrier protein] <=> ACP + de(cyclohexane-1-carbonyl)-thiazinotrienomycin E (rxn57489)
alpha-Kdo-(2->4)-alpha-Kdo-(2->6)-lipid A form D (P. putida) (cpd46234): formula C86H150N2O37P2, charge -6, mass 1866.07; SMILES CCCCCCCCCCCC(=O)O[C@H](CCCCCCCCC)CC(=O)N[C@H]1[C@@H](OP(=O)([O-])[O-])O[C@H](CO[C@@H]2O[C@H](CO[C@]3(C(=O)[O-])C[C@@H](O[C@]4(C(=O)[O-])C[C@@H](O)[C@@H](O)[C@@H]([C@H](O)CO)O4)[C@@H](O)[C@@H]([C@H](O)CO)O3)[C@@H](OP(=O)([O-])[O-])[C@H](OC(=O)C[C@H](O)CCCCCCC)[C@H]2NC(=O)C[C@@H](CCCCCCCCC)OC(=O)CCCCCCCCCCC)[C@@H](O)[C@@H]1O; InChIKey AFRVPHJRPOZQJU-BFUNWLEWSA-H; MetaCyc CPD-22412; reaction: H2O + alpha-Kdo-(2->4)-alpha-Kdo-(2->6)-lipid A form C (P. putida) => H+ + (3R)-3-hydroxydecanoic acid + alpha-Kdo-(2->4)-alpha-Kdo-(2->6)-lipid A form D (P. putida) (rxn60530)
GDP-3-deoxy-alpha-D-perosamine (cpd46235): formula C16H25N6O13P2, charge -1, mass 571.353; SMILES C[C@H]1O[C@H](OP(=O)([O-])OP(=O)([O-])OC[C@H]2O[C@@H](n3cnc4c(=O)[nH]c(N)nc43)[C@H](O)[C@@H]2O)[C@@H](O)C[C@@H]1[NH3+]; InChIKey DRNSMVBRYJDNAT-CYCRINRGSA-M; synonyms GDP-4-amino-3,4,6-trideoxy-alpha-D-mannose; MetaCyc CPD-24445
GDP-4-dehydro-beta-L-gulose (cpd46240): formula C16H21N5O16P2, charge -2, mass 601.313; SMILES Nc1nc2c(ncn2[C@@H]2O[C@H](COP(=O)([O-])OP(=O)([O-])O[C@H]3O[C@@H](CO)C(=O)[C@H](O)[C@@H]3O)[C@@H](O)[C@H]2O)c(=O)[nH]1; InChIKey QZZKIVADHWVJFF-UFFCYROPSA-L; MetaCyc CPD-23308
P. gingivalis capped core II-lipid A (penta-acylated) (cpd46241): formula C176H317N5O95P4, charge -4, mass 4147.312; SMILES CCCCCCCCCCCCCCCC(=O)O[C@H](CCCCCCCCCCCC(C)C)CC(=O)N[C@H]1[C@H](OC[C@H]2O[C@H](OP(=O)([O-])[O-])[C@H](NC(=O)C[C@H](O)CCCCCCCCCCCC(C)C)[C@@H](OC(=O)C[C@H](O)CCCCCCCCCCCCC)[C@@H]2O)O[C@H](CO[C@]2(C(=O)[O-])C[C@@H](O[C@]3(C(=O)[O-])C[C@@H](O)[C@@H](O)[C@@H]([C@H](O)CO)O3)[C@@H](OP(=O)([O-])OC[C@H](CO[C@H]3O[C@H](CO)[C@@H](O)[C@@H](O)[C@H]3[NH3+])O[C@H]3O[C@H](CO)[C@@H](O)[C@H](O[C@H]4O[C@H](CO)[C@@H](O)[C@H](O[C@H]5O[C@H](COP(=O)([O-])OCC[NH3+])[C@@H](O)[C@H](O[C@H]6O[C@H](COP(=O)([O-])OCC[NH3+])[C@@H](O)[C@H](O[C@H]7O[C@H](CO)[C@@H](O)[C@H](O[C@H]8O[C@H](CO)[C@@H](O)[C@H](O[C@H]9O[C@H](CO)[C@@H](O)[C@H](O[C@H]%10O[C@H](CO)[C@@H](O)[C@H](O[C@H]%11O[C@H](CO)[C@@H](O)[C@H](O)[C@@H]%11O)[C@@H]%10O)[C@@H]9O)[C@@H]8O)[C@@H]7O)[C@@H]6O)[C@@H]5O)[C@@H]4O)[C@@H]3O)[C@@H]([C@H](O)CO)O2)[C@@H](O)[C@@H]1OC(=O)C[C@H](O)CCCCCCCCCC(C)C; InChIKey QFPFQGNJVSRQIG-KZKRGLLBSA-J; MetaCyc CPD-24248
3-O-deacyl-lipid IVB (cpd46242): formula C70H130N2O22P2, charge -4, mass 1413.744; SMILES CCCCCCCCCCCCCCCC(=O)O[C@H](CCCCCCCCCCC)CC(=O)N[C@H]1[C@@H](OP(=O)([O-])[O-])O[C@H](CO[C@@H]2O[C@H](CO)[C@@H](OP(=O)([O-])[O-])[C@H](OC(=O)C[C@H](O)CCCCCCCCCCC)[C@H]2NC(=O)C[C@H](O)CCCCCCCCCCC)[C@@H](O)[C@@H]1O; InChIKey KVJISCCZVLKUJV-XJYMGQGYSA-J; MetaCyc CPD1R65-4; reaction: H2O + lipid IVB => H+ + (3R)-hydroxytetradecanoate + 3-O-deacyl-lipid IVB (rxn60162)
ansatrienin B (cpd46245): formula C36H50N2O8, charge 0, mass 638.8; SMILES CO[C@H]1/C=C/C=C/C=C/C[C@H](OC(=O)[C@@H](C)NC(=O)C2CCCCC2)[C@H](C)[C@@H](O)/C(C)=C\CCc2cc(O)cc(c2O)NC(=O)C1; InChIKey VVJDHJZQBGWPEQ-UOZMSBJPSA-N; synonyms mycotrienin II; MetaCyc CPD-21972
P. gingivalis Kdo2-lipid A (3'-deacylated, non-phosphorylated) (cpd46249): formula C94H170N2O30, charge -2, mass 1808.372; SMILES CCCCCCCCCCCCCCCC(=O)O[C@H](CCCCCCCCCCCC(C)C)CC(=O)N[C@H]1[C@H](OC[C@H]2O[C@H](O)[C@H](NC(=O)C[C@H](O)CCCCCCCCCCCC(C)C)[C@@H](OC(=O)C[C@H](O)CCCCCCCCCCCCC)[C@@H]2O)O[C@H](CO[C@]2(C(=O)[O-])C[C@@H](O[C@]3(C(=O)[O-])C[C@@H](O)[C@@H](O)[C@@H]([C@H](O)CO)O3)[C@@H](O)[C@@H]([C@H](O)CO)O2)[C@@H](O)[C@@H]1O; InChIKey FJLPHGMSBCMNTE-NHJWEXJISA-L; MetaCyc CPD-24257; reaction: H2O + P. gingivalis Kdo2-lipid A (3'-deacylated, 4'-dephosphorylated) => Phosphate + P. gingivalis Kdo2-lipid A (3'-deacylated, non-phosphorylated) (rxn59504)
(1,4)-beta-xylopentaose (cpd46257): formula C25H42O21, charge 0, mass 678.594; SMILES OC1OC[C@@H](O[C@@H]2OC[C@@H](O[C@@H]3OC[C@@H](O[C@@H]4OC[C@@H](O[C@@H]5OC[C@@H](O)[C@H](O)[C@H]5O)[C@H](O)[C@H]4O)[C@H](O)[C@H]3O)[C@H](O)[C@H]2O)[C@H](O)[C@H]1O; InChIKey LFFQNKFIEIYIKL-BLPAIIJASA-N; MetaCyc CPD-25631
(1,4)-beta-xylohexaose (cpd46258): formula C30H50O25, charge 0, mass 810.71; SMILES OC1OC[C@@H](O[C@@H]2OC[C@@H](O[C@@H]3OC[C@@H](O[C@@H]4OC[C@@H](O[C@@H]5OC[C@@H](O[C@@H]6OC[C@@H](O)[C@H](O)[C@H]6O)[C@H](O)[C@H]5O)[C@H](O)[C@H]4O)[C@H](O)[C@H]3O)[C@H](O)[C@H]2O)[C@H](O)[C@H]1O; InChIKey FTTUBRHJNAGMKL-HWHAXOAESA-N; MetaCyc CPD-25632
cycloisomaltooctaose (cpd46259): formula C48H80O40, charge 0, mass 1297.136; SMILES O[C@@H]1[C@@H](O)[C@H]2OC[C@H]3O[C@H](OC[C@H]4O[C@H](OC[C@H]5O[C@H](OC[C@H]6O[C@H](OC[C@H]7O[C@H](OC[C@H]8O[C@H](OC[C@H]9O[C@H](OC[C@@H](O2)[C@H]1O)[C@H](O)[C@@H](O)[C@@H]9O)[C@H](O)[C@@H](O)[C@@H]8O)[C@H](O)[C@@H](O)[C@@H]7O)[C@H](O)[C@@H](O)[C@@H]6O)[C@H](O)[C@@H](O)[C@@H]5O)[C@H](O)[C@@H](O)[C@@H]4O)[C@H](O)[C@@H](O)[C@@H]3O; InChIKey ZDJJOEBHFHAVSF-WCANYXSKSA-N; MetaCyc CPD-25742
cycloisomaltoheptaose (cpd46260): formula C42H70O35, charge 0, mass 1134.994; SMILES O[C@@H]1[C@@H](O)[C@H]2OC[C@H]3O[C@H](OC[C@H]4O[C@H](OC[C@H]5O[C@H](OC[C@H]6O[C@H](OC[C@H]7O[C@H](OC[C@H]8O[C@H](OC[C@@H](O2)[C@H]1O)[C@H](O)[C@@H](O)[C@@H]8O)[C@H](O)[C@@H](O)[C@@H]7O)[C@H](O)[C@@H](O)[C@@H]6O)[C@H](O)[C@@H](O)[C@@H]5O)[C@H](O)[C@@H](O)[C@@H]4O)[C@H](O)[C@@H](O)[C@@H]3O; InChIKey HIEKYDPIJGLNCA-UNRXLGRHSA-N; MetaCyc CPD-25743
cycloisomaltononaose (cpd46261): formula C54H90O45, charge 0, mass 1459.278; SMILES O[C@@H]1[C@@H](O)[C@H]2OC[C@H]3O[C@H](OC[C@H]4O[C@H](OC[C@H]5O[C@H](OC[C@H]6O[C@H](OC[C@H]7O[C@H](OC[C@H]8O[C@H](OC[C@H]9O[C@H](OC[C@H]%10O[C@H](OC[C@@H](O2)[C@H]1O)[C@H](O)[C@@H](O)[C@@H]%10O)[C@H](O)[C@@H](O)[C@@H]9O)[C@H](O)[C@@H](O)[C@@H]8O)[C@H](O)[C@@H](O)[C@@H]7O)[C@H](O)[C@@H](O)[C@@H]6O)[C@H](O)[C@@H](O)[C@@H]5O)[C@H](O)[C@@H](O)[C@@H]4O)[C@H](O)[C@@H](O)[C@@H]3O; InChIKey ZFMHHWAHYYNLAC-FOYBNMBKSA-N; MetaCyc CPD-25741
isomaltoheptaose (cpd46262): formula C42H72O36, charge 0, mass 1153.009; SMILES OC[C@H]1O[C@H](OC[C@H]2O[C@H](OC[C@H]3O[C@H](OC[C@H]4O[C@H](OC[C@H]5O[C@H](OC[C@H]6O[C@H](OC[C@H]7OC(O)[C@H](O)[C@@H](O)[C@@H]7O)[C@H](O)[C@@H](O)[C@@H]6O)[C@H](O)[C@@H](O)[C@@H]5O)[C@H](O)[C@@H](O)[C@@H]4O)[C@H](O)[C@@H](O)[C@@H]3O)[C@H](O)[C@@H](O)[C@@H]2O)[C@H](O)[C@@H](O)[C@@H]1O; InChIKey WZUUEWPIQJEOOV-SCYLXIRPSA-N; MetaCyc CPD-25738
isomaltotetraose (cpd46263): formula C24H42O21, charge 0, mass 666.583; SMILES OC[C@H]1O[C@H](OC[C@H]2O[C@H](OC[C@H]3O[C@H](OC[C@H]4OC(O)[C@H](O)[C@@H](O)[C@@H]4O)[C@H](O)[C@@H](O)[C@@H]3O)[C@H](O)[C@@H](O)[C@@H]2O)[C@H](O)[C@@H](O)[C@@H]1O; InChIKey DFKPJBWUFOESDV-KGUZVYKUSA-N; synonyms Glc(a1-6)Glc(a1-6)Glc(a1-6)Glc; WURCS=2.0/2,4,3/[a2122h-1x_1-5][a2122h-1a_1-5]/1-2-2-2/a6-b1_b6-c1_c6-d1; alpha-D-gluco-hexopyranosyl-(1->6)-alpha-D-gluco-hexopyranosyl-(1->6)-alpha-D-gluco-hexopyranosyl-(1->6)-D-gluco-hexopyranose; MetaCyc CPD-25735
isomaltooctaose (cpd46264): formula C48H82O41, charge 0, mass 1315.151; SMILES OC[C@H]1O[C@H](OC[C@H]2O[C@H](OC[C@H]3O[C@H](OC[C@H]4O[C@H](OC[C@H]5O[C@H](OC[C@H]6O[C@H](OC[C@H]7O[C@H](OC[C@H]8OC(O)[C@H](O)[C@@H](O)[C@@H]8O)[C@H](O)[C@@H](O)[C@@H]7O)[C@H](O)[C@@H](O)[C@@H]6O)[C@H](O)[C@@H](O)[C@@H]5O)[C@H](O)[C@@H](O)[C@@H]4O)[C@H](O)[C@@H](O)[C@@H]3O)[C@H](O)[C@@H](O)[C@@H]2O)[C@H](O)[C@@H](O)[C@@H]1O; InChIKey ZYSPGRLUQSBHCG-NXIYSJIESA-N; MetaCyc CPD-25739